hypothetical protein (PA0820)

Organism: Pseudomonas aeruginosa PAO1
Location: Cytoplasmic
Specific function: nucleic acid binding, endonuclease activity

Gene Ontology:
Function: nucleic acid binding; endonuclease activity